EC 2.1.1.278: indole-3-acetate O-methyltransferase (BRENDA)
Reaction: S-adenosyl-L-methionine + (indol-3-yl)acetate = S-adenosyl-L-homocysteine + methyl (indol-3-yl)acetate
Class: Transferases > Transferring one-carbon groups > Methyltransferases
Synonyms: At5g55250, AtIAMT1, IAA carboxyl methyltransferase, IAA carboxylmethyltransferase, IAA methyltransferase, IAA-methyltransferase-1, IAMT, IAMT1, indole-3-acetic acid carboxyl methyltransferase, indole-3-acetic acid methyltransferase, indole-3-acetic acid-methyltransferase-1, OsIAMT1, OsSABATH4
MetaCyc pathways: juvenile hormone III biosynthesis I; methyl indole-3-acetate interconversion

Protein in Populus trichocarpa: clone Nisqually-1 [Zhao 2007]; SABATH1 (B9GJG7) [Han 2018]
Natural substrates and products in Populus trichocarpa: S-adenosyl-L-methionine + (indol-3-yl)acetate -> S-adenosyl-L-homocysteine + methyl (indol-3-yl)acetate (highest activity) [Zhao 2007]; S-adenosyl-L-methionine + indole-3-acetate -> methyl indole-3-acetate + S-adenosyl-L-homocysteine [Han 2018]
Substrates and products in Populus trichocarpa: no activity with salicylic acid, benzoic acid, jasmonic acid, and farnesoic acid [Zhao 2007]; S-adenosyl-L-methionine + (indol-3-yl)butyrate -> S-adenosyl-L-homocysteine + methyl (indol-3-yl)butyrate (11% activity compared to (indol-3-yl)acetate) [Zhao 2007]; PtSABATH1, also named PtIAMT1, can catalyze the formation of methyl indole-3-acetate (MeIAA) using SAM as a methyl donor and indole-3-acetic acid (IAA) as a methyl acceptor. Enzyme PtSABATH1 does not show any activity towards substrates benzoic acid, jasmonic acid, salicylic acid, vanillic acid, nicotinic acid, coumalic acid, or trans-cinnamic acid. Compared with other Populus SABATH proteins (PtSABATH2, 3, 12, 17, 21 and 24 have very weak activities towards IAA), PtSABATH1 shows at least 40.5fold higher activity towards IAA [Han 2018]; S-adenosyl-L-methionine + farnesoate -> methyl farnesoate + S-adenosyl-L-homocysteine (low activity) [Han 2018]
Cofactors in Populus trichocarpa: S-adenosyl-L-methionine [Han 2018]
Metals and ions in Populus trichocarpa: Ca2+ (mild activation at 5 mM) [Zhao 2007]; K+ (about 225% activity at 5 mM) [Zhao 2007]; Na+ (mild activation at 5 mM) [Zhao 2007]; NH4+ (mild activation at 5 mM) [Zhao 2007]
Inhibitors (-) in Populus trichocarpa: Cu2+ (complete inhibition at 5 mM) [Zhao 2007]; Fe2+ (nearly complete inhibition at 5 mM) [Zhao 2007]; Mg2+ (about 80% residual activity at 5 mM) [Zhao 2007]; Mn2+ (about 50% residual activity at 5 mM) [Zhao 2007]; Zn2+ (nearly complete inhibition at 5 mM) [Zhao 2007]
KM in Populus trichocarpa: 0.0231 mM for S-adenosyl-L-methionine (at pH 7.5 and 25°C) [Zhao 2007]; 0.0304 mM for (indol-3-yl)acetate (at pH 7.5 and 25°C) [Zhao 2007]
kcat/KM in Populus trichocarpa: 4.782 mM-1 s-1 for S-adenosyl-L-methionine (at pH 7.5 and 25°C) [Zhao 2007]
Specific activity in Populus trichocarpa: 8.98 µmol/min/mg (recombinant wild-type PtSABATH4 with farnesoic acid, pH 7.4, 25°C) [Han 2018]; 66.51 µmol/min/mg (recombinant wild-type PtSABATH1 with indole-3-acetate, pH 7.4, 25°C) [Han 2018]
Function in Populus trichocarpa: physiological function (the enzyme is involved in development of root and leaf in poplar and plays a role in wood formation) [Zhao 2007]; evolution (the enzyme belongs to the SABATH family, phylogenetic analysis and tree, detailed overview. Twenty-eight Populus SABATH genes are divided into three classes with distinct divergences in their gene structure, expression responses to abiotic stressors and enzymatic properties of encoded proteins. Populus class I SABATH proteins convert indole-3-acetic acid (IAA) to methyl-IAA, class II SABATH proteins convert benzoic acid (BA) and salicylic acid (SA) to methyl-BA and methyl-SA, while class III SABATH proteins convert farnesoic acid (FA) to methyl-FA. Populus class I SABATH gene (PtSABATH1) is grouped into clade I, Populus contains only one class I SABATH gene (PtSABATH1)) [Han 2018]; metabolism (expression patterns of Populus SABATH genes under normal growth conditions and abiotic stress, overview) [Han 2018]; physiological function (of Populus SABATH enzymes, only PtSABATH1 has high activity towards indole-3-acetic acid (IAA), and can convert IAA to methyl-IAA, indicating that PtSABATH1 might play an important role in auxin homeostasis) [Han 2018]
Source tissue in Populus trichocarpa: leaf (moderate expression in young leaves, no expression in old leaves) [Zhao 2007]; root (low level of expression) [Zhao 2007]; stem (highest level of expression) [Zhao 2007]; bud [Han 2018]; leaf [Han 2018]; gene PtSABATH1 is expressed in the root, shoot, leaf and bud tissues, but not expressed in the Populus flower [Han 2018]; root [Han 2018]; shoot [Han 2018]
Subunits in Populus trichocarpa: x * 40000, SDS-PAGE [Zhao 2007]
Molecular weight in Populus trichocarpa: 40000 Da (x * 40000, SDS-PAGE) [Zhao 2007]
pH optimum in Populus trichocarpa: 7.5 [Zhao 2007]; 7.4 (assay at) [Han 2018]
pH range in Populus trichocarpa: 6.7-9 (at pH 6.5, the enzyme has about 34% of its maximal activity, whereas at pH 9.0, the enzyme displays about 40% of the maximal activity) [Zhao 2007]
Temperature optimum in Populus trichocarpa: 25 °C [Zhao 2007]; 25 °C (assay at) [Han 2018]
Temperature range in Populus trichocarpa: 4-40 °C (activity at 4°C and 40°C is about 40% of the maximal activity) [Zhao 2007]
Cloning in Populus trichocarpa: expressed in Escherichia coli BL21 (DE3) CodonPlus cells [Zhao 2007]; gene SABATH1, DNA and amino acid sequence determination and analysis, sequence comparisons and phylogenetic analysis, overview, recombinant expression of soluble His-tagged enzyme in Escherichia coli strain BL21(DE3) [Han 2018]
Purification in Populus trichocarpa: Ni-NTA column agarose chromatography [Zhao 2007]; recombinant His-tagged enzyme from Escherichia coli strain BL21(DE3) by nickel affinity chromatography [Han 2018]
Names used in Populus trichocarpa: IAMT [Zhao 2007]; indole-3-acetic acid methyltransferase [Zhao 2007]; class I SABATH protein [Han 2018]; PtIAMT1 [Han 2018]; PtSABATH1 [Han 2018]; S-adenosyl-L-methionine:salicylic acid carboxyl methyltransferase (UniProt) [Han 2018]; SABATH methyltransferase 1 (UniProt) [Han 2018]; SABATH1 [Han 2018]

Protein in Arabidopsis thaliana: IAMT1 (Q9FLN8) [Li 2008, Zubieta 2003, Zhao 2008, Abbas 2018]; IAMT1 (Q9FLN8) (ecotype Columbia) [Qin 2005]; IAMT1 (Q9FLN8) (gene IAMT1) [Qin 2013]
Natural substrates and products in Arabidopsis thaliana: S-adenosyl-L-methionine + (indol-3-yl)acetate -> S-adenosyl-L-homocysteine + methyl (indol-3-yl)acetate (the enzyme is found in plants and is important for regulation of the plant hormone (indol-3-yl)acetate. The product, methyl (indol-3-yl)acetate is inactive as hormone) [Li 2008]; S-adenosyl-L-methionine + (indol-3-yl)acetate -> S-adenosyl-L-homocysteine + methyl (indol-3-yl)acetate [Zubieta 2003, Qin 2005, Qin 2013]; S-adenosyl-L-methionine + (indol-3-yl)acetate -> S-adenosyl-L-homocysteine + methyl (indol-3-yl)acetate (the enzyme modulates homeostasis of (indol-3-yl)acetate in plant tissues through methylation of the free carboxyl group of (indol-3-yl)acetate) [Zhao 2008]; S-adenosyl-L-methionine + indole-3-acetate -> methyl indole-3-acetate + S-adenosyl-L-homocysteine [Abbas 2018]
Substrates and products in Arabidopsis thaliana: S-adenosyl-L-methionine + (indol-3-yl)acetate -> S-adenosyl-L-homocysteine + methyl (indol-3-yl)acetate [Li 2008, Zhao 2008]
Cofactors in Arabidopsis thaliana: S-adenosyl-L-methionine [Qin 2013, Abbas 2018]
Metals and ions in Arabidopsis thaliana: Mg2+ (binds Mg2+) [Zubieta 2003]
KM in Arabidopsis thaliana: 0.013 mM for (indol-3-yl)acetate (pH 7.5, 25°C) [Zubieta 2003]
kcat in Arabidopsis thaliana: 0.028 s-1 for (indol-3-yl)acetate (pH 7.5, 25°C) [Zubieta 2003]
kcat/KM in Arabidopsis thaliana: 2.15 mM-1 s-1 for (indol-3-yl)acetate (pH 7.5, 25°C) [Zubieta 2003]
Function in Arabidopsis thaliana: physiological function (the enzyme is found in plants and is important for regulation of the plant hormone (indol-3-yl)acetate. The product, methyl (indol-3-yl)acetate is inactive as hormone) [Li 2008]; physiological function (the enzyme regulated leaf development. Overexpression of isoform IAMT1 in abaxial layers results in epinastic leaf phenotypes) [Qin 2005]; malfunction (overexpression of IAMT1 causes a decrease in auxin signalling. Reduction of indole-3-acetic acid methyltransferase activity compensates for high-temperature male sterility in Arabidopsis thaliana. Attenuation of IAMT1 activity promotes fertilization and enhances thermotolerance. The iamt1 mutant shows increased auxin signalling in funiculi, which correlated with a higher growth rate of wild-type pollen in contact with mutant ovaries and premature ovule fertilization. While the production of seeds per fruit is similar in the wild-type and the mutant at 20°C, exposure to 29°C causes a more severe decrease in fertility in the wild-type than in the mutant. Loss of IAMT1 activity is also associated with the production of more nodes after flowering and higher tolerance of the shoot apical meristem to higher temperatures. As a consequence, the productivity of the iamt1 mutant under higher temperatures is more than double of that of the wild-type, with almost no apparent trade-off) [Abbas 2018]; physiological function (plant hormone auxin induces temperature tolerance to pollen. Methylation of indole-3-acetic acid (IAA) by indole-3-acetic acid methyltransferase has been shown to participate in auxin homeostasis. Methyl-IAA (Me-IAA) is an inactive form of IAA) [Abbas 2018]
Expression in Arabidopsis thaliana: up-regulated (targeted nuclear expression of Triticum aestivum gene TaWRKY71-1, encoding a WRKY transcription factor, in Arabidopsis thaliana induces the expression if gene IAMT1) [Qin 2013]
Source tissue in Arabidopsis thaliana: leaf [Qin 2005, Qin 2013]; carpel [Abbas 2018]; carpel (gene IAMT1 is expressed during pistil development) [Abbas 2018]; flower (expression profile of IAMT1 in flower tissues, overview) [Abbas 2018]; the IAMT1 gene is widely expressed in all Arabidopsis thaliana organs [Abbas 2018]; petal [Abbas 2018]; plant ovary [Abbas 2018]; sepal [Abbas 2018]; stamen [Abbas 2018]
Variants in Arabidopsis thaliana: targeted nuclear expression of Triticum aestivum gene TaWRKY71-1, encoding a WRKY transcription factor, in Arabidopsis thaliana induces the expression if gene IAMT1. TaWRKY71-1 localizes in the nucleus and has no transcriptional activation activity. TaWRKY71-1 overexpression in Arabidopsis results in hyponastic rosette leaves, and the hyponastic strength is closely correlative with the transcription level of the transgene. The spongy mesophyll cells at abaxial side of leaves are drastically compacted by TaWRKY71-1 overexpression [Qin 2013]; construction of the T-DNA insertion mutant iamt1-1. Increasing indole-3-acetic acid (IAA) in ovaries by reducing IAA methyltransferase1 (IAMT1) activity in Arabidopsis thaliana, phenotype, overview. Loss of IAMT1 activity is also associated with the production of more nodes after flowering and higher tolerance of the shoot apical meristem to higher temperatures. As a consequence, the productivity of the iamt1 mutant under higher temperatures is more than double of that of the wild-type, with almost no apparent trade-off [Abbas 2018]
Crystal structure in Arabidopsis thaliana: the crystal structure of the enzyme is determined and refined to 2.75 A resolution [Zhao 2008]
Cloning in Arabidopsis thaliana: expression in Escherichia coli [Zubieta 2003]; expressed in Escherichia coli BL21(DE3) cells [Qin 2005]; gene IAMT1 [Abbas 2018]
Application in Arabidopsis thaliana: biotechnology (potential use of reducing IAA methyltransferase activity as a method to enhance reproductive success in plants) [Abbas 2018]
Names used in Arabidopsis thaliana: IAA-methyltransferase-1 [Li 2008]; indole-3-acetic acid-methyltransferase-1 [Li 2008]; At5g55250 [Zubieta 2003]; IAA carboxylmethyltransferase [Zubieta 2003]; IAMT [Zubieta 2003]; AtIAMT1 [Zhao 2008]; IAA methyltransferase [Zhao 2008]; indole-3-acetic acid methyltransferase [Zhao 2008, Abbas 2018]; IAA carboxyl methyltransferase [Qin 2005]; IAMT1 [Qin 2005, Qin 2013, Abbas 2018]; indole-3-acetic acid carboxyl methyltransferase [Qin 2005]; IAA methyltransferase1 [Abbas 2018]

Protein in Oryza sativa Japonica Group: IAMT1 (Q0J998) [Zhao 2008]
Natural substrates and products in Oryza sativa Japonica Group: S-adenosyl-L-methionine + (indol-3-yl)acetate -> S-adenosyl-L-homocysteine + methyl (indol-3-yl)acetate (the enzyme modulates homeostasis of (indol-3-yl)acetate in plant tissues through methylation of the free carboxyl group of (indol-3-yl)acetate) [Zhao 2008]
Substrates and products in Oryza sativa Japonica Group: no activity with: salicylate, jasmonic acid, farnesoic acid and gibberellic acid [Zhao 2008]; S-adenosyl-L-methionine + (indol-3-yl)acetate -> S-adenosyl-L-homocysteine + methyl (indol-3-yl)acetate [Zhao 2008]; S-adenosyl-L-methionine + (indol-3-yl)butyrate -> S-adenosyl-L-homocysteine + methyl (indol-3-yl)butyrate (at 2% of the catalytic activity compared to (indol-3-yl)acetate) [Zhao 2008]; S-adenosyl-L-methionine + dichlorophenoxyacetic acid -> S-adenosyl-L-homocysteine + ? (at 5% of the catalytic activity compared to (indol-3-yl)acetate) [Zhao 2008]
Metals and ions in Oryza sativa Japonica Group: K+ (5 mM, more than 1.5fold stimulation) [Zhao 2008]; Na+ (5 mM, more than 1.5fold stimulation) [Zhao 2008]; NH4+ (5 mM, more than 1.5fold stimulation) [Zhao 2008]
Inhibitors (-) in Oryza sativa Japonica Group: Ca2+ (5 mM, 15% inhibition) [Zhao 2008]; Cu2+ (5 mM, more than 95% inhibition) [Zhao 2008]; Fe2+ (5 mM, more than 95% inhibition) [Zhao 2008]; Fe3+ (5 mM, more than 95% inhibition) [Zhao 2008]; Mg2+ (5 mM, 15% inhibition) [Zhao 2008]; Mn2+ (5 mM, more than 95% inhibition) [Zhao 2008]; Zn2+ (5 mM, more than 95% inhibition) [Zhao 2008]
KM in Oryza sativa Japonica Group: 0.0073 mM for S-adenosyl-L-methionine (pH 7.5, 25°C) [Zhao 2008]; 0.0179 mM for (indol-3-yl)acetate (pH 7.5, 25°C) [Zhao 2008]
kcat in Oryza sativa Japonica Group: 0.025 s-1 for S-adenosyl-L-methionine (pH 7.5, 25°C) [Zhao 2008]; 0.025 s-1 for (indol-3-yl)acetate (pH 7.5, 25°C) [Zhao 2008]
Subunits in Oryza sativa Japonica Group: x * 43800, calculated from sequence [Zhao 2008]
Molecular weight in Oryza sativa Japonica Group: 43800 Da (x * 43800, calculated from sequence) [Zhao 2008]
pH optimum in Oryza sativa Japonica Group: 7.5 [Zhao 2008]
pH range in Oryza sativa Japonica Group: 6.5-9 (pH 6.5: 20% of maximal activity, pH 9.0: 30% of maximal activity) [Zhao 2008]
Crystal structure in Oryza sativa Japonica Group: the crystal structure of the enzyme is determined and refined to 2.75 A resolution [Zhao 2008]
Cloning in Oryza sativa Japonica Group: expression in Escherichia coli [Zhao 2008]
Names used in Oryza sativa Japonica Group: IAA methyltransferase [Zhao 2008]; indole-3-acetic acid methyltransferase [Zhao 2008]; OsIAMT1 [Zhao 2008]; OsSABATH4 [Zhao 2008]

Protein in Picea abies: studied in [Chaiprasongsuk 2018]
Natural substrates and products in Picea abies: S-adenosyl-L-methionine + indole-3-acetic acid -> S-adenosyl-L-homocysteine + methyl indole-3-acetic acid [Chaiprasongsuk 2018]
Substrates and products in Picea abies: PaSABATH1 has the highest level of specific activity with IAA and is renamed as PaIAMT. No activity with salicylic acid, jasmonic acid, and giberellic acid 3 [Chaiprasongsuk 2018]
Cofactors in Picea abies: S-adenosyl-L-methionine [Chaiprasongsuk 2018]
Function in Picea abies: evolution (the enzyme belongs to the protein family of SABATH methyltransferases, ten genes encode isozymes PaSABATH1-10. Five of the PaSABATH isozymes (PaSABATH3, PaSABATH6, PaSABATH7, PaSABATH8, and PaSABATH9) do not show activity with any of the four substrates, i.e. indole-3-acetic acid, jasmonic acid, giberellic acid A3, and salicylic acid, the other five of the PaSABATHs each show activity with one or more of the four substrates. PaSABATH1 has the highest level of specific activity with indole-3-acetic acid and is renamed as PaIAMT (EC 2.1.1.278). PaSABATH2 has the highest level of specific activity with salicylic acid and is designated as PaSAMT (EC 2.1.1.274). For comparison, PaSAMT is also assayed with two compounds of similar structure benzoic acid and anthranilic acid (cf. EC 2.1.1.273). While PaSAMT has no activity with anthranilic acid, its activity with benzoic acid is approximately 8% of that with salicylic acid. PaSABATH4, PaSABATH5 and PaSABATH10 show the highest level of specific activity with jasmonic acid and are renamed PaJAMT1, PaJAMT2, and PaJAMT3, respectively (EC 2.1.1.141). Their products are confirmed to be methyljasmonate) [Chaiprasongsuk 2018]; a structural model for PaIAMTis generated to understand the origin of substrate specificity of PaSABATH methyltransferase. The active site of the PaIAMT model is superposed with that of the X-ray structure of IAMT (PDB ID 3B5I). The substrate indole-3-acetic acid (IAA) is docked into the active site in such way that its carboxyl moiety is located at a suitable position for accepting the methyl group from SAM (AdoMet). The active site of the enzymes is able to accommodate IAA in a reactive configuration. The enzyme has relatively high specificity for IAA. This is in contrast to docking jasmonate (JA) into the active site. When JA is docked into the active sites with the carboxyl moiety located at the suitable position for accepting the methyl group, the side chain of JA made steric clashes with some of the active site residues (F267 and L266 from PaIAMT), and the active site is therefore not able to accommodate JA for the methyl transfer [Chaiprasongsuk 2018]
Source tissue in Picea abies: cone [Chaiprasongsuk 2018]; mixed tissues including needles, stems, and young male cones and female cones are collected from a mature Norway spruce (Picea abies) tree grown on the campus of the University of Tennessee, Knoxville, TN with a GPS coordinates of 35.948 and -83.942 [Chaiprasongsuk 2018]; needle [Chaiprasongsuk 2018]
Cloning in Picea abies: gene PaSABATH1, DNA and amino acid sequence determination and analysis, sequence comparisons, genetic organization and localization of SABATH genes in the genome of Picea abies, overview. Sequence similarities among PaSABATHs range from 49% to 91%. Most PaSABATH genes have three introns with the exception of PaSABATH4, PaSABATH5 and PaSABATH10, each of which contains two introns. Phylogenetic analysis and tree [Chaiprasongsuk 2018]
Names used in Picea abies: IAA methyltransferase [Chaiprasongsuk 2018]; PaIAMT [Chaiprasongsuk 2018]; PaSABATH1 [Chaiprasongsuk 2018]

Protein in Arabidopsis thaliana Col-0: IAMT1 (Q9FLN8) (gene IAMT1) [Qin 2013]
Natural substrates and products in Arabidopsis thaliana Col-0: S-adenosyl-L-methionine + (indol-3-yl)acetate -> S-adenosyl-L-homocysteine + methyl (indol-3-yl)acetate [Qin 2013]

References:
[Li 2008] Li, L.; Hou, X.; Tsuge, T.; Ding, M.; Aoyama, T.; Oka, A.; Gu, H.; Zhao, Y.; Qu, L.J. The possible action mechanisms of indole-3-acetic acid methyl ester in Arabidopsis (2008), Plant Cell Rep., 27, 575-584.
[Zubieta 2003] Zubieta, C.; Ross, J.R.; Koscheski, P.; Yang, Y.; Pichersky, E.; Noel, J.P. Structural basis for substrate recognition in the salicylic acid carboxyl methyltransferase family (2003), Plant Cell, 15, 1704-1716.
[Zhao 2008] Zhao, N.; Ferrer, J.L.; Ross, J.; Guan, J.; Yang, Y.; Pichersky, E.; Noel, J.P.; Chen, F. Structural, biochemical, and phylogenetic analyses suggest that indole-3-acetic acid methyltransferase is an evolutionarily ancient member of the SABATH family (2008), Plant Physiol., 146, 455-467.
[Zhao 2007] Zhao, N.; Guan, J.; Lin, H.; Chen, F. Molecular cloning and biochemical characterization of indole-3-acetic acid methyltransferase from poplar (2007), Phytochemistry, 68, 1537-1544.
[Qin 2005] Qin, G.; Gu, H.; Zhao, Y.; Ma, Z.; Shi, G.; Yang, Y.; Pichersky, E.; Chen, H.; Liu, M.; Chen, Z.; Qu, L.J. An indole-3-acetic acid carboxyl methyltransferase regulates Arabidopsis leaf development (2005), Plant Cell, 17, 2693-2704.
[Qin 2013] Qin, Z.; Lv, H.; Zhu, X.; Meng, C.; Quan, T.; Wang, M.; Xia, G. Ectopic expression of a wheat WRKY transcription factor gene TaWRKY71-1 results in hyponastic leaves in Arabidopsis thaliana (2013), PLoS ONE, 8, e63033.
[Chaiprasongsuk 2018] Chaiprasongsuk, M.; Zhang, C.; Qian, P.; Chen, X.; Li, G.; Trigiano, R.N.; Guo, H.; Chen, F. Biochemical characterization in Norway spruce (Picea abies) of SABATH methyltransferases that methylate phytohormones (2018), Phytochemistry, 149, 146-154 .
[Abbas 2018] Abbas, M.; Hernandez-Garcia, J.; Blanco-Tourinan, N.; Aliaga, N.; Minguet, E.G.; Alabadi, D.; Blazquez, M.A. Reduction of indole-3-acetic acid methyltransferase activity compensates for high-temperature male sterility in Arabidopsis (2018), Plant Biotechnol. J., 16, 272-279 .
[Han 2018] Han, X.; Yang, Q.; Liu, Y.; Yang, Z.; Wang, X.; Zeng, Q.; Yang, H. Evolution and function of the Populus SABATH family reveal that a single amino acid change results in a substrate switch (2018), Plant Cell Physiol., 59, 392-403 .